gossypol biosynthesis

Organisms with evidence: Abies grandis, Gossypium arboreum, Gossypium barbadense
Source: MetaCyc

Steps:
1. (2E,6E)-farnesyl diphosphate => (+)-δ-cadinene + diphosphate (EC 4.2.3.13; 4.6.1.11-RXN)
   enzyme: (+)-δ-cadinene synthase, gene not recorded; cofactors: Mg2+
   enzyme: (+)-δ-cadinene synthase [Abies grandis], encoded by f-δsel1 (O64404)
   enzyme: (+)-delta-cadinene synthase [Gossypium arboreum], encoded by CAD1-C1, CAD1-A
2. (+)-δ-cadinene + a reduced [NADPH-hemoprotein reductase] + oxygen => 8-hydroxy-(+)-δ-cadinene + an oxidized [NADPH-hemoprotein reductase] + H2O (EC 1.14.14.-; RXN-9045)
   enzyme: (+)-δ-cadinene-8-hydroxylase, gene not recorded
   enzyme: (+)-delta-cadinene-8-hydroxylase [Gossypium arboreum], encoded by CYP706B1
3. 8-hydroxy-(+)-δ-cadinene => desoxyhemigossypol (RXN-9046)
   no enzyme is linked to this step in the database
4. S-adenosyl-L-methionine + desoxyhemigossypol => H+ + desoxyhemigossypol-6-methyl ether + S-adenosyl-L-homocysteine (EC 2.1.1.-; RXN-9049)
   enzyme: desoxyhemigossypol-6-O-methyltransferase, gene not recorded; inhibited by Mn2+, Cu2+, Co2+, iodoacetamide, Zn2+, p-chloromercuribenzoate
   enzyme: desoxyhemigossypol-6-O-methyltransferase [Gossypium barbadense], encoded by dHG-6-OMT
5. desoxyhemigossypol-6-methyl ether + oxygen + H2O => hemigossypol-6-methyl ether + hydrogen peroxide (RXN-9050)
   no enzyme is linked to this step in the database
6. 4 hemigossypol-6-methyl ether + oxygen => 2 gossypol-6,6'-dimethyl ether + 2 H2O (EC 1.10.3.2; RXN-9051)
   no enzyme is linked to this step in the database
7. desoxyhemigossypol + oxygen + H2O => hemigossypol + hydrogen peroxide (RXN-9047)
   no enzyme is linked to this step in the database
   follows step 3
8. 4 hemigossypol + oxygen => 2 gossypol + 2 H2O (EC 1.10.3.2; RXN-9048)
   no enzyme is linked to this step in the database

Genes (5): f-δsel1, CAD1-C1, CAD1-A, CYP706B1, dHG-6-OMT

Identifier: PWY-5773
Pathway class: Sesquiterpenoid Biosynthesis
Expected taxonomic range: Gossypium
Expected taxonomic range: Gossypium
